Disease: Anencephaly
KEGG disease H02120
Category: Congenital malformation

Anencephaly (ANPH1) is a congenital absence of a major portion of the brain, skull, and scalp. The primary abnormality is failure of cranial neurulation, the embryologic process that separates the precursors of the forebrain from amniotic fluid. Anencephaly shows a heterogeneous etiology, ranging from environmental to genetic causes. The autosomal recessive inheritance has been reported. Women with elevated levels of plasma homocysteine, low folate, or low vitamin B12 (cobalamin) are at an increased risk of having a child with neural tube defect (NTD). NTDs are the second most common type of birth defects and include anencephaly and open spina bifida.

[Genes]
* (ANPH1) TRIM36 (tripartite motif containing 36)
* (ANPH2) NUAK2 (NUAK family kinase 2)

[Parent group]
* Neural tube defects

[Classification]
* Human diseases in ICD-11 classification > 20 Developmental anomalies > Structural developmental anomalies primarily affecting one body system > Structural developmental anomalies of the nervous system > LA00  Anencephaly or similar anomalies

[Cross-references]
* ICD-11: LA00.0
* MeSH: D000757
* OMIM: 206500 619452

[References]
* Nakano KK. Anencephaly: a review. Dev Med Child Neurol 15:383-400 (1973) PMID:4591551
* The infant with anencephaly. N Engl J Med 322:669-74 (1990) PMID:2406598
* Singh N et al. A homozygous mutation in TRIM36 causes autosomal recessive anencephaly in an Indian family. Hum Mol Genet 26:1104-1114 (2017) PMID:28087737 [ANPH1]
* Bonnard C et al. A loss-of-function NUAK2 mutation in humans causes anencephaly due to impaired Hippo-YAP signaling. J Exp Med 217:e20191561 (2020) PMID:32845958 [ANPH2]
